Phenylalanine, tyrosine and tryptophan biosynthesis in Natronomonas pharaonis
Subsystem of OptFlux repository model iOG654, a genome-scale metabolic model of Natronomonas pharaonis. It holds 17 reactions.
The model file names no subsystems; reactions are grouped by the subsystem or pathway that their identifiers have in BiGG, VMH, KEGG or MetaCyc, so a group may be only a fragment of its pathway.

1. Indole hydro-lyase (adding indoleglycerol-phosphate)
   Indole + D-Glyceraldehyde 3-phosphate <=> Indoleglycerol phosphate  (intracellular)

2. 1-(2-Carboxyphenylamino)-1-deoxy-D-ribulose-5-phosphate
   1-(2-Carboxyphenylamino)-1'-deoxy-D-ribulose 5'-phosphate + H+ <=> Indoleglycerol phosphate + CO2 + H2O  (intracellular)

3. 2-Dehydro-3-deoxy-D-arabino-heptonate 7-phosphate phosphate-lyase
   2-Dehydro-3-deoxy-D-arabino-heptonate 7-phosphate <=> 3-Dehydroquinate + Orthophosphate  (intracellular)

4. 3-Dehydroquinate hydro-lyase
   3-Dehydroquinate <=> 3-Dehydroshikimate + H2O  (intracellular)

5. Shikimate:NADP+ 5-oxidoreductase
   Shikimate + NADP+ <=> 3-Dehydroshikimate + NADPH + H+  (intracellular)

6. N-(5-Phospho-D-ribosyl)anthranilate:pyrophosphate
   N-(5-Phospho-D-ribosyl)anthranilate + Pyrophosphate + H+ <=> Anthranilate + 5-Phospho-alpha-D-ribose 1-diphosphate  (intracellular)

7. Chorismate pyruvate-lyase (amino-accepting)
   Chorismate + NH3 <=> Anthranilate + Pyruvate + H2O  (intracellular)

8. Chorismate pyruvate-lyase (amino-accepting)
   Chorismate + L-Glutamine <=> Anthranilate + Pyruvate + L-Glutamate + H+  (intracellular)

9. ATP:shikimate 3-phosphotransferase
   ATP + Shikimate <=> ADP + Shikimate 3-phosphate + H+  (intracellular)

10. Phosphoenolpyruvate:3-phosphoshikimate
   Phosphoenolpyruvate + Shikimate 3-phosphate <=> Orthophosphate + 5-O-(1-Carboxyvinyl)-3-phosphoshikimate  (intracellular)

11. 5-O-(1-Carboxyvinyl)-3-phosphoshikimate phosphate-lyase
   5-O-(1-Carboxyvinyl)-3-phosphoshikimate <=> Chorismate + Orthophosphate  (intracellular)

12. Chorismate pyruvatemutase
   Chorismate <=> Prephenate  (intracellular)

13. Prephenate:NAD+ oxidoreductase(decarboxylating)
   Prephenate + NAD+ <=> 3-(4-Hydroxyphenyl)pyruvate + CO2 + NADH  (intracellular)

14. Prephenate hydro-lyase (decarboxylating)
   Prephenate + H+ <=> Phenylpyruvate + H2O + CO2  (intracellular)

15. L-Arogenate hydro-lyase (decarboxylating)
   L-Arogenate + H+ <=> L-Phenylalanine + H2O + CO2  (intracellular)

16. L-Serine hydro-lyase (adding indoleglycerol-phosphate)
   L-Serine + Indole + H+ <=> L-Tryptophan + H2O  (intracellular)

17. N-(5-Phospho-beta-D-ribosyl)anthranilate ketol-isomerase
   N-(5-Phospho-D-ribosyl)anthranilate <=> 1-(2-Carboxyphenylamino)-1'-deoxy-D-ribulose 5'-phosphate  (intracellular)